Curated chemical-gene interactions, Comparative Toxicogenomics Database
Organism: Homo sapiens

The compound affects the activity of protein:
- TP53 (PMID 35435491)

Effects on cell and tissue processes:
- the compound affects ATP biosynthetic process, in HCT116 Cells (PMID 35435491)
- the compound metabolite affects ATP biosynthetic process, in HCT116 Cells (PMID 35435491)

Compound: 2,2',5,5'-tetrachlorobenzidine (MeSH C034088)
